Reaction: cannabigerolate:oxygen oxidoreductase (cyclizing, cannabidiolate-forming)
KEGG reaction R10160

Equation
Cannabigerolate + Oxygen <=> Cannabidiolic acid + Hydrogen peroxide

Compounds
Oxygen (C00007, O2)
Hydrogen peroxide (C00027, H2O2)
Cannabidiolic acid (C10784, C22H30O4)
Cannabigerolate (C20406, C22H32O4)

Substrate-product pairs
Oxygen / Hydrogen peroxide (RC02755)
Cannabidiolic acid / Cannabigerolate (RC03067)

Pathways
Biosynthesis of various plant secondary metabolites (map00999)
Metabolic pathways (map01100)
Biosynthesis of secondary metabolites (map01110)

Modules
Cannabidiol biosynthesis, malonyl-CoA => cannabidiol/dronabinol (M00894)

Enzymes
cannabidiolic acid synthase (EC 1.21.3.8)

Orthologs
cannabidiolic acid synthase (CBDAS, K20502)

Cross-references
RHEA: 34414
